Reaction: PMF [side 1] + Histidyl-Arginyl-Serine [side 1] = PMF [side 2] + Histidyl-Arginyl-Serine [side 2]
Mass and charge balanced. Transport between compartments.
Compounds:
- PMF (MNXM01; mnx:PMF), H, charge 1, SMILES [H+]
- Histidyl-Arginyl-Serine (MNXM744735; biggM:hisargser), C15H27N8O5, charge 1, SMILES NC(=[NH2+])NCCC[C@H](NC(=O)[C@H](N)CC1=CNC=N1)C(=O)N[C@H](CO)C(=O)O

The same reaction in each source database:
- BiGG: H+ [cytosol] + Histidyl-Arginyl-Serine [cytosol] = H+ [extracellular] + Histidyl-Arginyl-Serine [extracellular]
- VMH: h [extracellular] + Histidyl-Arginyl-Serine [extracellular] => h [cytosol] + Histidyl-Arginyl-Serine [cytosol]

Names: Transport of HisArgSer, Extracellular

Source identifiers: BiGG HISARGSERt, VMH HISARGSERt
MetaNetX MNXR158186
